Reaction: H2O + Carnosine <-> L-Histidine + beta-Alanine (SABIO-RK)

Homo sapiens: cytosol nonspecific dipeptidase (EC 3.4.13.18).
  - H2O + Carnosine => L-Histidine + beta-Alanine; rate law Michaelis-Menten; recombinant; pH 9.5, 30 °C; concentration(unknown compound) 0.0001 mg/ml, concentration(Mn2+) 0.0001 M, concentration(Carnosine) 1e-05 to 0.005 M, Km(Carnosine) 0.015 M
Homo sapiens: beta-Ala-His dipeptidase (EC 3.4.13.20).
  - H2O + Carnosine => beta-Alanine + L-Histidine; rate law Michaelis-Menten; pH 8.5, 30 °C; concentration(Carnosine) 0 to 0.02 M, Km(Carnosine) 0.004 M
  - H2O + Carnosine => L-Histidine + beta-Alanine; rate law Michaelis-Menten; recombinant; pH 7.5, 30 °C; Km(Carnosine) 0.011 M, concentration(unknown compound) 0.0001 mg/ml, kcat/Km(Carnosine) 1.22e+04 M^-1 s^-1, concentration(Cd2+) 0.0002 M, concentration(Carnosine) 1e-05 to 0.005 M, kcat 138 s^-1
Homo sapiens: beta-Ala-His dipeptidase (EC 3.4.13.20). Source: Characterization of human tissue carnosinase (PMID 4026801).
  - H2O + Carnosine => beta-Alanine + L-Histidine; tissue brain; cofactor Mn2+; rate law Michaelis-Menten; recombinant; pH 9.5, 30 °C; Km(Carnosine) 0.01 M, concentration(Mn2+) 2.5e-05 M, concentration(Carnosine) 0 to 0.08 M
  - Carnosine + H2O => L-Histidine + beta-Alanine; tissue brain; cofactor Mn2+; rate law Michaelis-Menten; recombinant; pH 9.5, 30 °C; Km(Carnosine) 0.023 M, concentration(Mn2+) 5e-05 M, concentration(Carnosine) 0 to 0.08 M
Homo sapiens: beta-Ala-His dipeptidase (EC 3.4.13.20), CNDP1 (Q96KN2). Source: Sequence identification and characterization of human carnosinase and a closely related non-specific dipeptidase (PMID 12473676).
  - Carnosine + H2O => L-Histidine + beta-Alanine; tissue brain; rate law Michaelis-Menten; recombinant; pH 7.5, 30 °C; kcat/Km(Carnosine) 8600 M^-1 s^-1, concentration(unknown compound) 0.0001 mg/ml, kcat 10.6 s^-1, concentration(Carnosine) 1e-05 to 0.005 M, Km(Carnosine) 0.00127 M
  - H2O + Carnosine => beta-Alanine + L-Histidine; tissue brain; activated by Cd2+; rate law Catalytic activation with inhibition; recombinant; pH 7.5, 30 °C; concentration(Cd2+) 1e-09 to 0.0003 M, concentration(unknown compound) 0.0001 mg/ml, Activation constant(Cd2+) 1.08e-05 ± 7e-07 M, concentration(Carnosine) 0.001 M, Ki(Cd2+) 1.2e-06 ± 1.4e-07 M
Rattus norvegicus: cytosol nonspecific dipeptidase (EC 3.4.13.18). Source: Characterization of two carnosine-degrading enzymes from rat brain. Partial purification and characterization of a carnosinase and a beta-alanyl-arginine hydrolase (PMID 3780724).
  - H2O + Carnosine => L-Histidine + beta-Alanine; tissue brain; activated by Mn2+; rate law Michaelis-Menten; pH 8.8, 37 °C; concentration(Mn2+) 0.00012 M, concentration(Carnosine) 0.001 to 0.05 M, Km(Carnosine) 0.025 M
Rattus norvegicus: beta-Ala-His dipeptidase (EC 3.4.13.20).
  - Carnosine + H2O => L-Histidine + beta-Alanine; rate law Michaelis-Menten; pH 7.5, 37 °C; Km(Carnosine) 2e-05 M, concentration(Carnosine) 2e-06 to 0.0004 M, concentration(Ca2+) 0.000625 M